varespladib
Crotalus scutulatus scutulatus, Comparative Toxicogenomics Database, MeSH C117948

Effects on cell and tissue processes:
- varespladib results in decreased phospholipase A2 activity (PMID 27571102)
